# retinol O-fatty-acyltransferase
EC 2.3.1.76
Class: Transferases > Acyltransferases > Transferring groups other than aminoacyl groups
Systematic name: acyl-CoA:retinol O-acyltransferase
Also called: retinol acyltransferase; retinol fatty-acyltransferase

Reaction:
* acyl-CoA + retinol = CoA + retinyl ester

Reactions in KEGG:
* Palmitoyl-CoA + 11-cis-Retinol <=> CoA + 11-cis-Retinyl palmitate (R08381)
* Acyl-CoA + Retinol <=> CoA + Retinyl ester (R02366)
* Palmitoyl-CoA + Retinol <=> CoA + Retinyl palmitate (R02367)

Substrates:
* acyl-CoA; retinol

Products:
* CoA; retinyl ester

Pathways:
* Retinol metabolism (map00830)
* Metabolic pathways (map01100)

Comment:
* Acts on palmitoyl-CoA and other long-chain fatty-acyl derivatives of CoA.

Orthologs:
* diacylglycerol O-acyltransferase 2-like protein 4 (DGAT2L4, MFAT, K11156): human AWAT2
* diacylglycerol O-acyltransferase 1 (DGAT1, K11155): human DGAT1; Arabidopsis TAG1

History:
* EC 2.3.1.76 created 1984

References:
* Helgerud P et al. Retinol esterification by microsomes from the mucosa of human small intestine. Evidence for acyl-Coenzyme A retinol acyltransferase activity. J Clin Invest 71:747-53 (1983) PMID:6826734
* Ross AC. Retinol esterification by rat liver microsomes. Evidence for a fatty acyl coenzyme A: retinol acyltransferase. J Biol Chem 257:2453-9 (1982) PMID:7061433
